Pathway figure: Plant-derived extracts and metabolic modulation in leukemia: a promising approach to overcome treatment resistance
Paper: Plant-derived extracts and metabolic modulation in leukemia: a promising approach to overcome treatment resistance. Cindy Mayerli Arévalo, et al. Front Mol Biosci. 2023;10:1229760. PMC10382028, F1
Automatic matches of the figure's words to Homo sapiens gene names (unchecked): CXCL12, CXCR4, MTOR, PCNA, JUN, PFKP, ALDOA, GAPDH, PKM

Caption: Intrinsic and extrinsic mechanisms related to increased glycolytic flux in chemoresistant leukemia cells. Intrinsically, chemoresistant leukemia cells overexpress cytoplasmic proteins, enzymes, RNA molecules, transcription factors, and receptors and present alterations in signaling pathways that favor an increase in glycolytic flow. Additionally, the direct or indirect interaction between chemoresistant leukemia cells and various cell populations of the tumor microenvironment, such as mesenchymal and endothelial cells, promotes glucose uptake achieved by tumor cells through the PI3K-mTORC pathway or the CXCR4/CXCL12 axis. The release of exosomes containing VEGF-RVEFG can also increase glycolysis in endothelial cells. Taken together, all these factors may regulate resistance to drugs including TKIs, anthracyclines, Ara-C, and glucocorticoids. TKIs, Tyrosine kinase inhibitors; Ara-C, Cytarabine; HIF-1, Hypoxia-induced factor; GLUT1, Glucose transporter 1; NCAM1, Neural cell adhesion molecule 1; NHE1, Na (+)/H (+) antiporter; HK-II, Hexokinase II; PFKP, Phosphofructokinase; GPI, Glucose phosphate isomerase; ALDOA, Aldolase A; GAPDH, Glyceraldehyde-3-phosphate dehydrogenase; PGK1, Phosphoglycerate kinase; ENO1, Enolase 1; LDHA, Lactate dehydrogenase A; PKM, Pyruvate kinase 2; HO-1, Heme oxygenase-1; PARP, Poly (ADP-ribose) polymerases; PCNA, Proliferating cell nuclear antigen; LncRNAs, Long non-coding RNAs; microRNAs, Short non-coding RNAs; UCA1, Associated with urothelial carcinoma; TUG1, Taurine upregulated gene 1; HOTAIRM1, Myeloid-specific antisense intergenic RNA HOX transcript 1.
